Pathway figure: Interaction Between Sulfur and Iron in Plants
Paper: Interaction Between Sulfur and Iron in Plants. Stefania Astolfi, et al. Front Plant Sci. 2021;12:670308. PMC8329491, F1

Caption: Overview of Fe and S Interaction in plants. (A) In plants, Fe and S availability affect S and Fe homeostasis, respectively (left panel, see text for details). The metabolic interlinks between Fe and S seem to be related to the biosynthesis of specific compounds: S is essential for Met synthesis, the pivotal precursor of ET, NA, and PS through the SAM biosynthesis pathway (right panel). (B) Hypothetical involvement of organelles (such as mitochondria) in the modulation of Fe and S deficiency-induced responses. The engagement of specific cellular sensing and signaling pathways might depend on the progression/severity degree of nutrient deficiency. Mitochondria impairment might be a source of still unknown signals (likely ROS and/or citric acid) able to modulate cellular responses. ET, ethylene; Met, methionine; NA, nicotianamine; PS, phytosiderophore; SAM, S-adenosylmethionine.
